Possible Homo sapiens genes, matched automatically to the figure's text: MME, CDS1, PC, GPC1

Caption: PC synthesis pathways and related genes in C. neoformans. PC biosynthesis known main pathways and enzymes associated in red. Phosphatidic acid (PA), synthesized from glycerol-3-phosphate is the precursor molecule for the synthesis of cytidine diphosphate diacylglycerol (CDP-DAG) and diacylglycerol (DAG). CDP-DAG is the main precursor of the de novo biosynthetic pathway of phosphatidylserine (PS), phosphatidylethanolamine (PE) and phosphatidylcholine (PC) (represented by yellow arrows). DAG is used in the final reactions of the salvage Kennedy pathway (dashed black arrow), which utilizes free choline for the biosynthesis of PC (blue arrows). The accessory deacylation/reacylation pathway (green arrows) synthesizes PC from the acylation of α-glycerophosphorylcholine (GPC) by the enzyme Gpc1. MME, monomethyl phosphatidylethanolamine. DME, dimethylphosphatidylethanolamine. Cho, choline. PCho, phosphocholine. CDP-Cho, cytidine diphosphocholine. LPC, lysophosphatidylcholine. In parentheses are the CNAG codes used in this study, which refer to the genomic sequences available in the H99 Genome Project database at the Broad Institute. CNAG codes preceded by * were used for mutant construction in this study. Image created by author
Paper: Phosphatidylcholine biosynthesis pathways in Cryptococcus neoformans: functional interplay and impact on virulence. Filipe dos S. Timboni, et al. Front Cell Infect Microbiol. 2026 Jan 27;15(NA). PMC12886497, F1
Pathway figure: PC synthesis pathways and related genes in C
